Menaquinone biosynthesis in Chlamydia caviae (strain ATCC VR-813 / DSM 19441 / 03DC25 / GPIC) (Chlamydophila caviae)

Class: Quinol/quinone metabolism

Sub-pathway: menaquinol from 1,4-dihydroxy-2-naphthoate
Step 2 of 2: Demethylmenaquinone methyltransferase, gene menG (CCA_00228), UniProt Q81ZV1, EC 2.1.1.163
  a 2-demethylmenaquinol + S-adenosyl-L-methionine = a menaquinol + S-adenosyl-L-homocysteine + H(+) [RHEA:42640]
  Evidence for the pathway: by sequence model
